Possible Homo sapiens genes, matched automatically to the figure's text: WNT4, FZD8, DVL3, CTNNB1, LRP6, APC

Caption: Binding of WNT4 to the receptor FZD8 and LRP6 leads to inhibition of beta-catenin degradation. Beta-catenin in turn interacts with members of the TCF/Lef-1 family of transcription factors to co-activate target gene transcription. WNT components whose mRNA was more abundant in clam released than in stripped oocytes are marked with a red star next to the gene symbol. LRP6: low density lipoprotein receptor-related protein 6; CK1: casein kinase 1; GSK3: glycogen synthase kinase 3; APC: adenomatous polyposis coli; TCF: transcription factor.
Paper: Insights into Molecular Features of Venerupis decussata Oocytes: A Microarray-Based Study. Marianna Pauletto, et al. PLoS One. 2014;9(12):e113925. PMC4254928, Figure 3
Pathway figure: Insights into Molecular Features of Venerupis decussata Oocytes: A Microarray-Based Study
